Possible Homo sapiens genes, matched automatically to the figure's text: BNIP3, NLRP3, BDNF, GSDMD, SIRT1

Caption: Baicalein attenuates Parkinson’s disease by activating the BDNF/TrkB/CREB pathway, inhibiting NLRP3/Caspase-1/GSDMD Pathway, and induction of mitochondrial autophagy by activating the NIX/BNIP3 pathway, and SIRT1/AMPK/mTOR Pathway.
Paper: Potential therapeutic effects of baicalin and baicalein. Kamyar Sabry, et al. Avicenna J Phytomed. 2024 Jan-Feb;14(1):23-49. PMC11210699, F3
Pathway figure: Therapeutic effects of baicalin and baicalein
